One subsystem of Kluyveromyces_marxianus-GEM, a genome-scale metabolic model of Kluyveromyces marxianus: 12 reactions and 11 genes.

1. (S)-Lactate:ferricytochrome-c 2-oxidoreductase, EC 1.1.2.3
   (S)-lactate + 2 ferricytochrome c → 2 ferrocytochrome c + 2 H+ + pyruvate  (mitochondrion)
   Genes: CYB2 or CYB2

2. 2-Oxopropanal:NADP+ oxidoreductase, EC 1.2.1.49
   H2O + methylglyoxal + NADP(+) → 2 H+ + NADPH + pyruvate  (cytoplasm)
   Genes: KLMA_60481

3. (S)-malate:NAD+ oxidoreductase (decarboxylating), EC 1.1.1.38, 1.1.1.39
   (S)-malate + NAD → carbon dioxide + NADH + pyruvate  (mitochondrion)
   Genes: MAE1

4. oxaloacetate carboxy-lyase (pyruvate-forming), EC 1.1.1.38, 1.1.1.40, 4.1.1.3
   H+ + oxaloacetate → carbon dioxide + pyruvate  (cytoplasm)
   Genes: MAE1

5. oxaloacetate carboxy-lyase (pyruvate-forming), EC 1.1.1.38, 1.1.1.40, 4.1.1.3
   H+ + oxaloacetate → carbon dioxide + pyruvate  (mitochondrion)
   Genes: MAE1

6. Acetyl-CoA hydrolase, EC 3.1.2.1
   acetyl-CoA + H2O → acetate + coenzyme A + H+  (cytoplasm)
   Genes: ACH1

7. acetyl-CoA:glyoxylate C-acetyltransferase (thioester-hydrolysing, carboxymethyl-forming);, EC 2.3.3.9
   acetyl-CoA + glyoxylate + H2O → (S)-malate + coenzyme A + H+  (cytoplasm)
   Genes: MLS1

8. (R)-S-Lactoylglutathione hydrolase, EC 3.1.2.6
   (R)-S-lactoylglutathione + H2O ⇌ (R)-lactate + glutathione + H+  (mitochondrion)
   Genes: GLO4

9. (R)-Lactate:ferricytochrome-c 2-oxidoreductase, EC 1.1.2.4
   (R)-lactate + 2 ferricytochrome c → 2 ferrocytochrome c + 2 H+ + pyruvate  (mitochondrion)
   Genes: DLD1 or DLD1 or DLD1 or DLD2

10. (R)-S-Lactoylglutathione methylglyoxal-lyase (isomerizing), EC 4.4.1.5
   (R)-S-lactoylglutathione ⇌ glutathione + methylglyoxal  (mitochondrion)
   Genes: GLO1

11. (R)-Lactaldehyde:NAD+ oxidoreductase, EC 1.1.1.78, 1.1.1.79
   (R)-lactaldehyde + NAD ⇌ H+ + methylglyoxal + NADH  (mitochondrion)
   Genes: GOR1

12. (S)-Lactaldehyde:NADP+ oxidoreductase, EC 1.2.1.49
   (S)-lactaldehyde + NADP(+) ⇌ H+ + methylglyoxal + NADPH  (mitochondrion)
   Genes: ARI1 or KLMA_60481

Genes: CYB2, DLD1, DLD2, KLMA_60481, MAE1, ACH1, MLS1, GLO4, GOR1, GLO1, ARI1

Subsystem: Pyruvate metabolism